RHEA:82299: (sulfonamide-N)(L-isoleucyl)altemicidin (3R)-3-methyl-L-phenylalanyl-transferase

Enzyme classification: EC 2.3.2.38, (sulfonamide-N)(L-isoleucyl)altemicidin (3R)-3-methyl-L-phenylalanyl-transferase
Equation: SB-203207 + (3R)-3-methyl-L-phenylalanyl-[peptidyl carrier-protein] = SB-203208 + holo-[peptidyl-carrier protein]
Left side:
- SB-203207 [SB-203207(2−)]: CHEBI:232091; formula C19H29N5O8S, charge -2; SMILES CC[C@H](C)[C@H](N)C(=O)[N-]S(=O)(=O)CC(=O)N[C@]1(C(=O)[O-])[C@@H]2CN(C)C=C(C(N)=O)[C@@H]2C[C@@H]1O
- (3R)-3-methyl-L-phenylalanyl-[peptidyl carrier-protein]: GENERIC:19870; reactive part O-[S-(3R)-3-methyl-L-phenylalanylpantetheine-4'-phosphoryl]serine residue (CHEBI:232289)
Right side:
- SB-203208 [SB-203208(1−)]: CHEBI:232092; formula C29H41N6O9S, charge -1; SMILES CC[C@H](C)[C@H](N)C(=O)[N-]S(=O)(=O)CC(=O)N[C@@]1(C(=O)[O-])[C@@H](OC(=O)[C@@H]([NH3+])[C@H](C)c2ccccc2)C[C@H]2C(C(N)=O)=CN(C)C[C@H]21
- holo-[peptidyl-carrier protein]: GENERIC:11480; reactive part O-(pantetheine-4'-phosphoryl)-L-serine residue (CHEBI:64479)
Reaction SMILES (left to right): [H][C@@]12CN(C)C=C(C(N)=O)[C@]1([H])C[C@H](O)[C@@]2(NC(=O)CS(=O)(=O)[N-]C(=O)[C@@H](N)[C@@H](C)CC)C(=O)[O-].*N[C@@H](COP(=O)([O-])OCC(C)(C)[C@@H](O)C(=O)NCCC(=O)NCCSC(=O)[C@@H]([NH3+])[C@H](C)C1=CC=CC=C1)C(*)=O>>[H][C@@]12CN(C)C=C(C(N)=O)[C@]1([H])C[C@H](OC(=O)[C@@H]([NH3+])[C@H](C)C1=CC=CC=C1)[C@@]2(NC(=O)CS(=O)(=O)[N-]C(=O)[C@@H](N)[C@@H](C)CC)C(=O)[O-].*N[C@@H](COP(=O)([O-])OCC(C)(C)[C@@H](O)C(=O)NCCC(=O)NCCS)C(*)=O
Status: approved, chemically balanced.
Cross-references: MetaCyc RXN-24601; KEGG R13433

Enzymes curated in Swiss-Prot (1 proteins, 1 organisms):
- Streptomyces sp: sbzC, (2S,3R)-3-methyl-L-phenylalanyl-transferase (P0DY33; physiological direction left-to-right; experimental; PMID:30643149)

Literature: PMID:30643149
